Genes encoding ubiquitin-related reactions

Organism: Plasmodium falciparum 3D7
Source: Malaria Parasite Metabolic Pathways (MPMP)

Proteins in the map:
- PF3D7_0922100: ubiquitin-like protein, putative
- PF3D7_1314800: ubiquitin-like protein, putative
- PF3D7_1125200: ubiquitin-like domain-containing protein, putative
- PF3D7_0815700: apicoplast ubiquitin-like protein aubl
- PF3D7_1132000: ubiquitin-like protein, putative
- PF3D7_1211800: polyubiquitin
- PF3D7_1402500: ribosomal protein s27a, putative
- PF3D7_1365900: ubiquitin-60S ribosomal protein L40
- PF3D7_1313000: ubiquitin-like protein nedd8 Get5
- PF3D7_0505800: small ubiquitin-related modifier
- PF3D7_1138100: ubiquitin-related modifier 1, putative
- PF3D7_1237800: ubiquitin-like modifier HUB1, putative
- PF3D7_1019900: autophagy-related protein 8
- PF3D7_1470000: autophagy-related protein 12, putative
- PF3D7_1365400: adenylyltransferase and sulfurtransferase uba4, putative
- PF3D7_1225800: ubiquitin-activating enzyme E1
- PF3D7_1333200: ubiquitin-activating enzyme
- PF3D7_1126100: autophagy-related protein 7, putative
- PF3D7_1350400: ubiquitin-activating enzyme E1, putative
- PF3D7_1144500: SUMO-activating enzyme subunit 1
- PF3D7_1237000: SUMO-activating enzyme subunit 2
- PF3D7_0817000: NEDD8-activating enzyme E1 catalytic subunit, putative
- PF3D7_1203900: ubiquitin-conjugating enzyme E2
- PF3D7_0812600
- PF3D7_1356300: ubiquitin-conjugating enzyme E2, putative
- PF3D7_0527100: ubiquitin-conjugating enzyme E2 13
- PF3D7_0319300: ubiquitin-conjugating enzyme E2, putative
- PF3D7_0921000
- PF3D7_0606200: ubiquitin-conjugating enzyme E2 PEX4, putative
- PF3D7_1033900: ubiquitin-conjugating enzyme e2, putative
- PF3D7_1412900
- PF3D7_1345500
- PF3D7_1243700: ubiquitin-conjugating enzyme E2, putative
- PF3D7_0915100: SUMO-conjugating enzyme UBC9
- PF3D7_1245300: NEDD8-conjugating enzyme UBC12, putative
- PF3D7_1012000: ring zinc finger protein, putative
- PF3D7_0707700: E3 ubiquitin-protein ligase, putative
- PF3D7_1004300: E3 ubiquitin-protein ligase, putative
- PF3D7_0316900: E3 ubiquitin-protein ligase, putative
- PF3D7_0312100: E3 ubiquitin-protein ligase, putative
- PF3D7_0826100: HECT-like E3 ubiquitin ligase, putative
- PF3D7_0704600: HECT-type E3 ubiquitin ligase UT
- PF3D7_1119400: ubiquitin-protein ligase, putative
- PF3D7_0627300: E3 ubiquitin-protein ligase RNF5, putative
- PF3D7_0319100: E3 ubiquitin-protein ligase RBX1, putative
- PF3D7_0628100: hect domain-containing protein 1, putative
- PF3D7_1422500: ERAD-associated E3 ubiquitin-protein ligase HRD1
- PF3D7_0826500
- PF3D7_0619700
- PF3D7_0614700: f-box protein fbxo6, putative
- PF3D7_0811000: cullin-1, putative
- PF3D7_0629800: cullin-2, putative
- PF3D7_0909700: FHA domain protein, putative
- PF3D7_1344300: zinc finger protein, putative
- PF3D7_0529900: RING zinc finger protein, putative
- PF3D7_0314700
- PF3D7_1205500: zinc finger protein, putative
- PF3D7_0603400: trophozoite exported protein 1
- PF3D7_1123300: RING zinc finger protein, putative
- PF3D7_0607200: RING zinc finger protein, putative
- PF3D7_1405700
- PF3D7_1028200: ring zinc finger protein, putative
- PF3D7_0415800: phil1-interacting candidate pic3
- PF3D7_1007300: RING zinc finger protein, putative
- PF3D7_0512300
- PF3D7_0209700: RING zinc finger protein, putative
- PF3D7_1343400: DNA repair protein RAD5, putative
- PF3D7_0728600: ring zinc finger protein, putative
- PF3D7_1208800: zinc finger protein, putative
- PF3D7_1334000
- PF3D7_0615600: zinc finger protein, putative
- PF3D7_0315800
- PF3D7_1235300: CCR4-NOT transcription complex subunit 4, putative
- PF3D7_0916400: conserved Plasmodium protein, unknown function
- PF3D7_1233600: asparagine and aspartate rich protein 1
- PF3D7_0303800: IBR domain protein, putative
- PF3D7_1414100
- PF3D7_0310200: phd finger protein, putative
- PF3D7_1345000: ring zinc finger protein, putative
- PF3D7_1322100: set domain-containing protein 2
- PF3D7_0516700: ubiquitin carboxyl-terminal hydrolase 2, putative
- PF3D7_0726500
- PF3D7_0413900: ubiquitin carboxyl-terminal hydrolase 13, putative
- PF3D7_0527200: ubiquitin carboxyl-terminal hydrolase 14
- PF3D7_0104300: ubiquitin carboxyl-terminal hydrolase 1, putative
- PF3D7_1414700: ubiquitin carboxyl-terminal hydrolase, putative
- PF3D7_1319100: ubiquitin carboxyl-terminal hydrolase mindy, putative
- PF3D7_0403500
- PF3D7_0904600
- PF3D7_1460400: ubiquitin carboxyl-terminal hydrolase isozyme L3
- PF3D7_1117100: ubiquitin carboxyl-terminal hydrolase uch54
- PF3D7_1233900: sentrin-specific protease 1
- PF3D7_0801700: sentrin-specific protease 2, putative
- PF3D7_1417300: autophagy-related protein 4, putative cysteine protease ATG4, putative
- PF3D7_1031400
- PF3D7_0923100
- PF3D7_1141700: OTU domain-containing protein, putative
- PF3D7_1368100: 26S proteasome regulatory subunit RPN11, putative
- PF3D7_0912900: 26S proteasome regulatory subunit RPN8, putative
- PF3D7_0918300
- PF3D7_0405400: pre-mRNA-processing-splicing factor 8, putative
- PF3D7_1024000
- PF3D7_1139900: ER membrane protein complex subunit 8, putative
- PF3D7_1226800: ataxin-3, putative
- PF3D7_1111900: Josephin domain-containing protein, putative

Category: Biochemistry > Post-translational - Ubiquitin-dependent processes
